# peptidyl-dipeptidase B
EC 3.4.15.4
Class: Hydrolases > Acting on peptide bonds (peptidases) > Peptidyl-dipeptidases
Also called: dipeptidyl carboxyhydrolase; atriopeptin convertase; atrial di-(tri)peptidyl carboxyhydrolase; peptidyldipeptidase B; atrial dipeptidyl carboxyhydrolase; atrial peptide convertase

## Reaction
  Release of a C-terminal dipeptide or exceptionally a tripeptide

## Comment
  A membrane-bound, zinc metallopeptidase located in mammalian atrial, but not ventricular, myocytes. Although it is capable of converting the 126-residue atriopeptin III directly to atriopeptin I by releasing a C-terminal tripeptide Phe-Arg-Tyr, it is generally restricted to the release of dipeptides. In contrast to peptidyl-dipeptidase A (EC 3.4.15.1) it displays no Cl- dependence and shows no action on angiotensin I. Conversely, peptidyl-dipeptidase A is unable to release Phe-Arg from the C-terminus of atriopeptin II

## History
  EC 3.4.15.4 created 1992

## References
  Harris RB and Wilson IB. Atrial tissue contains a metallo dipeptidyl carboxyhydrolase not present in ventricular tissue: partial purification and characterization. Arch Biochem Biophys 233:667-75 (1984) PMID:6385859
  Harris RB and Wilson IB. Conversion of atriopeptin II to atriopeptin I by atrial dipeptidyl carboxy hydrolase. Peptides 6:393-6 (1985) PMID:2999723
  Soler DF and Harris RB. Continuous fluorogenic substrates for atrial dipeptidyl carboxyhydrolase. Importance of Ser in the P1 position. Int J Pept Protein Res 32:35-40 (1988) PMID:3146555
  Soler DF and Harris RB. Atrial dipeptidyl carboxyhydrolase is a zinc-metallo proteinase which possesses tripeptidyl carboxyhydrolase activity. Peptides 10:63-8 (1989) PMID:2501770
